Reaction catalysed:
- a 3-O-[beta-D-galactosyl-(1->3)-N-acetyl-alpha-D-galactosaminyl]-L-seryl-[protein] + UDP-N-acetyl-alpha-D-glucosamine = 3-O-{beta-D-galactosyl-(1->3)-[N-acetyl-beta-D-glucosaminyl-(1->6)]-N-acetyl-alpha-D-galactosaminyl}-L-seryl-[protein] + UDP + H(+)
- a 3-O-[beta-D-galactosyl-(1->3)-N-acetyl-alpha-D-galactosaminyl]-L-threonyl-[protein] + UDP-N-acetyl-alpha-D-glucosamine = a 3-O-{beta-D-galactosyl-(1->3)-[N-acetyl-beta-D-glucosaminyl-(1->6)]-N-acetyl-alpha-D-galactosaminyl}-L-threonyl-[protein] + UDP + H(+)
Rhea reactions: a 3-O-[beta-D-galactosyl-(1->3)-N-acetyl-alpha-D-galactosaminyl]-L-seryl-[protein] + UDP-N-acetyl-alpha-D-glucosamine = 3-O-{beta-D-galactosyl-(1->3)-[N-acetyl-beta-D-glucosaminyl-(1->6)]-N-acetyl-alpha-D-galactosaminyl}-L-seryl-[protein] + UDP + H(+) (RHEA:56212); a 3-O-[beta-D-galactosyl-(1->3)-N-acetyl-alpha-D-galactosaminyl]-L-threonyl-[protein] + UDP-N-acetyl-alpha-D-glucosamine = a 3-O-{beta-D-galactosyl-(1->3)-[N-acetyl-beta-D-glucosaminyl-(1->6)]-N-acetyl-alpha-D-galactosaminyl}-L-threonyl-[protein] + UDP + H(+) (RHEA:56216)
Pathways recorded on its proteins:
- Protein modification; protein glycosylation (19)
- Glycolipid biosynthesis (3)

Swiss-Prot proteins (19 in 14 organisms):
- Bos grunniens (Wild yak) (Bos mutus grunniens): GCNT3 (Q866Z5)
- Bos taurus (Bovine): GCNT1 (Q92180), GCNT3 (Q7YQE1)
- Bovine herpesvirus 4 (BoHV-4) (Movar virus): Bo17 (Q80RC7)
- Bovine herpesvirus 4 (strain DN-599) (BoHV-4) (Movar virus): Bo17 (Q99CW3)
- Bovine herpesvirus 4 (strain LVR140) (BoHV-4) (Movar virus): Bo17 (Q805R1)
- Bovine herpesvirus 4 (strain V. test) (BoHV-4) (Movar virus): Bo17 (Q9IZK2)
- Bubalus bubalis (Domestic water buffalo): GCNT3 (Q1M0V6)
- Danio rerio (Zebrafish) (Brachydanio rerio): gcnt4 (Q71SG7)
- Homo sapiens (Human): GCNT1 (Q02742), GCNT3 (O95395), GCNT4 (Q9P109)
- Mus musculus (Mouse): Gcnt1 (Q09324), Gcnt3 (Q5JCT0), Gcnt4 (E9Q649)
- Ovis aries (Sheep): GCNT3 (Q866Z6)
- Rattus norvegicus (Rat): Gcnt3 (Q8CH87)
- Syncerus caffer (African buffalo): GCNT3 (Q866Z4)
- Xenopus laevis (African clawed frog): gcnt3 (Q5U258)

This is EC 2.4.1.102, beta-1,3-galactosyl-O-glycosyl-glycoprotein beta-1,6-N-acetylglucosaminyltransferase.
Other names: beta6-N-acetylglucosaminyltransferase; O-glycosyl-oligosaccharide-glycoprotein N-acetylglucosaminyltransferase I
Class: Transferases (EC 2.-.-.-) > Glycosyltransferases (EC 2.4.-.-) > Hexosyltransferases (EC 2.4.1.-)
Comments:
- The enzyme catalyzes the addition of N-acetyl-alpha-D-glucosamine to the core 1 structure of O-glycans forming core 2.
